A lipid-related gene of Caenorhabditis elegans (LIPID MAPS Proteome Database).

EC Number: 4.2.1.2
Catalytic Activity: (S)-malate = fumarate + H(2)O.
Pathway: Carbohydrate metabolism; tricarboxylic acid cycle; (S)- malate from fumarate: step 1/1.
Similarity: Belongs to the class-II fumarase/aspartase family. Fumarase subfamily. {ECO:0000305}.
Subcellular Location: Mitochondrion {ECO:0000250}.
Domains: Fumarase C, C-terminal; Fumarase/histidase, N-terminal; Fumarate hydratase, class II; Fumarate lyase family; Fumarate lyase, N-terminal; Fumarate lyase, conserved site; L-Aspartase-like

This is fum-1, Protein FUM-1 (Caenorhabditis elegans).